# Mofezolac (JAN/INN)
KEGG drug D01718

Properties
- Formula: C19H17NO5
- Exact mass: 339.1107
- Mol weight: 339.34

Efficacy
- Analgesic, Anti-inflammatory, COX inhibitor

Targets
- PTGS1 (COX1)

Pathways of the targets
- Arachidonic acid metabolism (hsa00590)

Metabolism
- Enzyme: CYP2C9

Class
- Anti-inflammatory
- DG01504  Nonsteroidal anti-inflammatory drug (NSAID)
- DG01906  Anti-inflammatory drug, acetic acid derivatives
- Metabolizing enzyme substrate
- DG01642  CYP2C9 substrate

Classification
- Drug groups > Anti-inflammatory > DG01504  Nonsteroidal anti-inflammatory drug (NSAID) > DG01906  Anti-inflammatory drug, acetic acid derivatives
- Drug groups > Metabolizing enzyme substrate > DG01642  CYP2C9 substrate
- Target-based classification of drugs > Enzymes > Oxidoreductases (EC1) > Prostaglandin synthase > PTGS1 (COX1)
- Drug metabolizing enzymes and transporters [br08309.html] > Drug metabolizing enzymes

Cross-references
- CAS: 78967-07-4
- PubChem: 7848781
- ChEBI: 31860
- PDB-CCD: 63X[PDBj]
- LigandBox: D01718
- J-GLOBAL: J343.412E
